salA regulon
Bacillus subtilis subsp. subtilis str. 168, Abasy Atlas

Regulator gene: BSU01540, phosphorylation-dependent (Y327) transcriptional regulator

Repressed targets (2):
- salA (BSU01540), protein mrp homolog SalA: weak evidence
- hpr (BSU09990), MarR family transcriptional regulator: weak evidence
